# The Phosphazane Anion Carrier (PAC) Family (TC 2.B.86)

Transporter Classification Database family. Class 2: Electrochemical Potential-driven Transporters; subclass 2.B: Nonribosomally synthesized porters.

The Phosphazane Anion Carrier (PAC) Family

Plajer et al. 2020 explored the anion binding and transport properties of a wide range of compounds (including the selenium analogue 36c) (see the top figure below) and also compounds 37a–c (see the second figure below). These researchers determined the stability constant of 36c with chloride by UV/vis titration techniques in acetonitrile. They found that this compound binds chloride with a log K of 5.74 ± 0.05. For phosphazanes 37a–c, 1H NMR titration techniques were used in acetonitrile-d3. In this case the stability constants were found to be 37c (235 ± 7 M−1) > 37b (155 ± 3 M−1) > 37a (18 ± 2 M−1).

Coordination of chloride by 36a–c.

Phosphazanes 37a–c.

The anion transport properties of these compounds were studied using both lucigenin (to study chloride transport and anion exchange) and HPTS based assays (to study selectivity) in POPC LUVs. The results of the lucigenin assay with 36c and 37c showed that compound 36c is the better anion transporter of the two systems. This was rationalized by its higher affinity for chloride and the presence of the CF3 functionalized aromatic groups. The HPTS assay showed that the compounds function as anion antiport agents. The anion transport properties of phosphazane 36c were compared to organic analogues containing 3,5-bis(trifluoromethyl) phenyl groups from a previous study with 36c EC50 = 8.56 nM as compared to the analogous thiourea EC50 = 8.02 nM and squaramide EC50 = 0.35 nM. The researchers also compared the anion transport ability of the series 37a–c and found an increase in membrane transport activity on moving to the heavier chalcogens (i.e., transport activity followed the trend 37c > 37b > 37a). The authors attributed this to both the affinity of the transporters for chloride (Se > S > O) and the matching trend in their hydrophobicity. Plajer et al. 2020 have also introduced metal-coordinating groups into this scaffold to pre-organize the anion binding site and enhance anion transport activity.